Candidate Homo sapiens genes, from OCR of the figure and alias matching: CXCR4, CXCL12, RHO, CDC42, MTOR

Caption: Schematic representation of the CXCR12/CXCR4 signaling pathway. Upon CXCL12 binding, CXCR4 activates G protein–dependent signaling pathways including PI3K/AKT, Ras/RAF/ERK, PLC/Ca2+/PKC, and Rho GTPases (Rac, Rho, Cdc42), regulating cell survival, migration, and chemotaxis. It also inhibits adenylate cyclase (AC) to reduce cAMP. CXCR4 can additionally signal via G protein–independent pathways such as JAK/STAT and GRK/β-arrestin. This figure was drawn by Figdraw
Paper: The interrelationship between prostate cancer and osteoporosis: new perspectives on shared molecular pathways and treatment strategies. Zesong Jiang, et al. Int J Surg. 2026 Apr;112(4). PMC13105681, F4
Pathway figure: CXCR12/CXCR4 signaling pathway
